MNXR181831: aldehyde dehydrogenase [NAD(P)+]

Reaction: NADH (MNXM10) + hexacosanoate (MNXM1833) = 20-hexacosenal (MNXM35489) + NAD(+) (MNXM8) + H2O (WATER)
Not balanced or not checked.
EC numbers: 1.2.1.5 (aldehyde dehydrogenase [NAD(P)(+)])

The same reaction in each source database:
- ModelSEED rxn36517 (aldehyde dehydrogenase [NAD(P)+]; ALDEHYDE-DEHYDROGENASE-NADORNOP+-RXN.c.metaexp.CPD-7832_CPD-7889_NAD_NADH; ALDH; aldehyde:NAD(P)+ oxidoreductase): H2O + NAD + 20-hexacosenal = NADH + hexacosanoate
